SynGO synapse annotation of Ptprf
Organism: Rattus norvegicus
Type: Gene Ontology causal activity model
Rationale: The first two FNIII domains of PTPRF are sufficient for NGL-3 binding. The first two FNIII domains of PTPRF are sufficient to induce postsynaptic PSD-95 clustering. 19/2/2018 Pim - PTPRF may be present at both at pre and postsynaptic locations (see feedback section). It is shown to mediate cell-cell adhesion with NGL-3 in a cell-adhesion assay (Fig.1+3+5). PTPRF is able to induce postsynaptic differentiation (Fig.6).. Experimental description: EXPERIMENTAL PROCEDURES Hippocampal Neuron Culture, Transfection, and Immunocytochemistry Cultured hippocampal neurons were prepared from embryonic day 18 rat brain. DNA Constructs and Antibodies Full-length ectodomain of Rat NGL-3 (NGL-3-Ecto, XM_218615, aa 41-565), NGL-3-LRR (aa 40-377), and NGL-3-Ig (aa 365-458) were subcloned into pDisplay (Invitrogen). NGL-3-LRR (aa 1-373) and NGL-3-LRR-Q96A were subcloned into pEGFP-N1, in which EGFP was replaced with a human Fc domain. Point mutants of C-terminally EGFP-tagged NGL-3 (Q96A, K126A, D244A, H264A, D277A, K279A, and E282A) were subcloned to pEGFP-N1 (Clontech). The following deletion variants of LAR and LAR-related proteins were also subcloned into pDisplay; full-length ectodomain of human LAR (LAR-Ecto, Y00815, aa 17-1163), LAR-Ig1-3 (aa 35-295), LAR-FN1-8 (aa 309-1078), LAR-FN1-4 (aa 309-700), LAR-FN5-8 (aa 697-1078), LAR-FN1-2 (aa 309-504), LAR-FN3-4 (aa 498-700), LAR-FN1 (aa 309-420), LAR-FN2 (aa 399-520), human PTP-δ-Ecto (NM_002839, aa 21-1174), PTP-δ-FN1-2 (aa 323-518), human PTP-σ-Ecto (NM_130854, aa 30-1167), and PTP-σ-FN1-2 (aa 319-514).

Annotated activities:
1. activity of Ptprf [PMID 20139422]
   part of: synaptic membrane adhesion (occurs in hippocampal formation) [PMID 20139422]

Gene products: Ptprf